Cytochrome P450 26C1 (gene CYP26C1, UniProt Q6V0L0, HMDBP08637, locus 10q23.33)

Organism: Homo sapiens
EC: 1.14.14.1
Location: Membrane; Single-pass membrane protein (Potential)
General function: Involved in monooxygenase activity
Specific function: Plays a role in retinoic acid metabolism. Acts on retinoids, including all-trans-retinoic acid (RA) and its stereoisomer 9-cis-RA (preferred substrate)
Domains: p450 (PF00067)

Associated metabolites:
Heme

Gene Ontology:
Function: cation binding; heme binding; monooxygenase activity; iron ion binding; electron carrier activity; oxidoreductase activity; transition metal ion binding; catalytic activity; binding; metal ion binding; ion binding

References:
PMID 15164054, PMID 14532297